Monocarboxylates (cpd27530) in ModelSEED biochemistry

formula CHO2R, charge 0; SMILES *C(=O)O

MetaCyc Monocarboxylates

Formed in:
- H2O + H+ + Monocarboxylic-Acid-Amides <=> NH3 + Monocarboxylates (rxn19150, EC 3.5.1.4)
- Monocarboxylates [inside] <=> Monocarboxylates [outside] (rxn58512)